Reaction: 100 1D-myo-inositol 1-phosphate + 100 N-(2-hydroxyhexacosanyl)-(4R)-hydroxysphinganine = Inositol phosphorylceramide, ceramide-3 (26C), yeast-specific + 100 H2O
Not balanced or not checked.
Compounds:
- 1D-myo-inositol 1-phosphate (MNXM1364687; chebi:58433), C6H11O9P, charge -2, SMILES O=P([O-])([O-])O[C@@H]1[C@H](O)[C@H](O)[C@@H](O)[C@H](O)[C@H]1O
- N-(2-hydroxyhexacosanyl)-(4R)-hydroxysphinganine (MNXM63157; chebi:52374), C44H89NO5, charge 0, SMILES CCCCCCCCCCCCCCCCCCCCCCCCC(O)C(=O)N[C@@H](CO)[C@H](O)[C@H](O)CCCCCCCCCCCCCC
- Inositol phosphorylceramide, ceramide-3 (26C), yeast-specific (MNXM8741; seedM:cpd15248)
- H2O (WATER; mnx:WATER), H2O, charge 0, SMILES [H]O[H]

The same reaction in each source database:
- ModelSEED: H2O + 0.01 Inositol phosphorylceramide, ceramide-3 (26C), yeast-specific = H+ + Inositol 1-phosphate + Ceramide-3 Phytosphingosine:n-C26:0OH)

Names: inositol phosphorylceramide, ceramide-3 (26C) phospholipase C; IPC326PLC_SC

Source identifiers: ModelSEED rxn13331
MetaNetX MNXR144843
